Reaction: NADP(+) + 3-isopropenyl-6-oxoheptanoate + H2O = (1R,4S)-1-hydroxylimonen-2-one + O2 + NADPH
Mass and charge balanced.

The same reaction in each source database:
- SABIO-RK: H+ + NADPH + O2 + (1R,4S)-1-Hydroxy-2-oxolimonene = H2O + NADP+ + 3-Isopropenyl-6-oxoheptanoate

Names: monocyclic monoterpene ketone monooxygenase
EC numbers: 1.14.13.105 (monocyclic monoterpene ketone monooxygenase)
Source identifiers: SABIO-RK 12384
MetaNetX MNXR131277
